Phosphatidylinositol 4-kinase PIK1 (PIK1, YNL267W, UniProt P39104); also called PI4-kinase, PtdIns-4-kinase

Organism: Saccharomyces cerevisiae S288C
EC: 2.7.1.67
Location: Nucleus
General function: Involved in binding
Specific function: Acts on phosphatidylinositol (PI) in the first committed step in the production of the second messenger inositol-1,4,5,- trisphosphate. PIK1 is part of a nuclear phosphoinositide cycle and could control cytokinesis through the actin cytoskeleton

Reactions:
1-Phosphatidyl-D-myo-inositol + Adenosine triphosphate => 1-Phosphatidyl-1D-myo-inositol 3-phosphate + ADP
1-phosphatidyl-1D-myo-inositol 4,5-biphosphate + Adenosine triphosphate => Phosphatidylinositol-3,4,5-trisphosphate + ADP
Phosphatidylinositol-3,4,5-trisphosphate + ADP => 1-phosphatidyl-1D-myo-inositol 4,5-biphosphate + Adenosine triphosphate
Adenosine triphosphate + 1-Phosphatidyl-D-myo-inositol + hydron <=> 1-phosphatidyl-1D-myo-inositol 4-phosphate + ADP
Adenosine triphosphate + 1-Phosphatidyl-D-myo-inositol + hydron => 1-phosphatidyl-1D-myo-inositol 4-phosphate + ADP

Pathways:
Inositol Metabolism (PW002498); Inositol phosphate metabolism (PW002495); Inositol phosphate metabolism (ec00562)

Metabolites:
Adenosine triphosphate; 1-Phosphatidyl-D-myo-inositol; hydron; ADP; 1-Phosphatidyl-1D-myo-inositol 3-phosphate; Phosphatidylinositol-3,4,5-trisphosphate; 1-phosphatidyl-1D-myo-inositol 4,5-biphosphate

Gene Ontology:
Function: catalytic activity; transferase activity; transferase activity, transferring phosphorus-containing groups; binding; kinase activity; phosphotransferase activity, alcohol group as acceptor; inositol or phosphatidylinositol kinase activity
Process: signal transduction; organophosphate metabolic process; phospholipid metabolic process; intracellular signal transduction; second-messenger-mediated signaling; phosphoinositide-mediated signaling; metabolic process; glycerophospholipid metabolic process; phosphoinositide metabolic process; phosphoinositide phosphorylation; biological regulation; regulation of biological process; regulation of cellular process

References:
PMID 8194527, PMID 8248783, PMID 8740425, PMID 9169873, PMID 10559922, PMID 14562106, PMID 15665377, PMID 17330950, PMID 17287358, PMID 17563356, PMID 18407956, PMID 17720810